EC 2.1.1.41: sterol 24-C-methyltransferase (BRENDA) (part 3 of 3)
Reaction: S-adenosyl-L-methionine + 5alpha-cholesta-8,24-dien-3beta-ol = S-adenosyl-L-homocysteine + 24-methylene-5alpha-cholest-8-en-3beta-ol

Variants (continued):
- E82Q (relative activity: 90%); Saccharomyces cerevisiae [Ganapathy 2008]
- E98L (potentially responsible for substrate binding to leucine by site directed mutagenesis, unchanged activity); Saccharomyces cerevisiae [Nes 2002]
- E98L (relative activity: 100%); Saccharomyces cerevisiae [Ganapathy 2008]
- F178L (34% relative enzyme activity); Saccharomyces cerevisiae [Ganapathy 2008]
- F178L (relative activity: 34%); Saccharomyces cerevisiae [Ganapathy 2008]
- F183L (100% relative enzyme activity); Saccharomyces cerevisiae [Ganapathy 2008]
- F188L (2% relative enzyme activity); Saccharomyces cerevisiae [Ganapathy 2008]
- F188L (relative activity: 2%); Saccharomyces cerevisiae [Ganapathy 2008]
- F220L (29% relative enzyme activity); Saccharomyces cerevisiae [Ganapathy 2008]
- F220L (relative activity: 29%); Saccharomyces cerevisiae [Ganapathy 2008]
- F269L (no activity); Saccharomyces cerevisiae [Ganapathy 2008]
- F269L (no enzyme activity); Saccharomyces cerevisiae [Ganapathy 2008]
- F357L (100% relative enzyme activity); Saccharomyces cerevisiae [Ganapathy 2008]
- F357L (relative activity: 100%); Saccharomyces cerevisiae [Ganapathy 2008]
- F89L (100% relative enzyme activity); Saccharomyces cerevisiae [Ganapathy 2008]
- F89L (relative activity: 100%); Saccharomyces cerevisiae [Ganapathy 2008]
- F91L (15% relative enzyme activity); Saccharomyces cerevisiae [Ganapathy 2008]
- F91L (relative activity: 15%); Saccharomyces cerevisiae [Ganapathy 2008]
- G127L (1% relative enzyme activity); Saccharomyces cerevisiae [Ganapathy 2008]
- G127L (relative activity: 1%); Saccharomyces cerevisiae [Ganapathy 2008]
- G129L (no activity); Saccharomyces cerevisiae [Ganapathy 2008]
- G129L (no enzyme activity); Saccharomyces cerevisiae [Ganapathy 2008]
- G131L (5% relative enzyme activity); Saccharomyces cerevisiae [Ganapathy 2008]
- G131L (relative activity: 5%); Saccharomyces cerevisiae [Ganapathy 2008]
- G132L (50% relative enzyme activity); Saccharomyces cerevisiae [Ganapathy 2008]
- G132L (relative activity: 50%); Saccharomyces cerevisiae [Ganapathy 2008]
- G217L (100% relative enzyme activity, mutant can perform C2-transfer activity to give 24-ethyl(idene)-sterols); Saccharomyces cerevisiae [Ganapathy 2008]
- G217L (relative activity: 100%); Saccharomyces cerevisiae [Ganapathy 2008]
- G218L (100% relative enzyme activity, mutant can perform C2-transfer activity to give 24-ethyl(idene)-sterols); Saccharomyces cerevisiae [Ganapathy 2008]
- G218L (relative activity: 100%); Saccharomyces cerevisiae [Ganapathy 2008]
- G347L (5% relative enzyme activity); Saccharomyces cerevisiae [Ganapathy 2008]
- G347L (relative activity: 5%); Saccharomyces cerevisiae [Ganapathy 2008]
- G351L (90% relative enzyme activity); Saccharomyces cerevisiae [Ganapathy 2008]
- G351L (relative activity: 90%); Saccharomyces cerevisiae [Ganapathy 2008]
- G352L (3% relative enzyme activity); Saccharomyces cerevisiae [Ganapathy 2008]
- G352L (relative activity: 3%); Saccharomyces cerevisiae [Ganapathy 2008]
- G84L (14% relative enzyme activity); Saccharomyces cerevisiae [Ganapathy 2008]
- G84L (relative activity: 14%); Saccharomyces cerevisiae [Ganapathy 2008]
- G86L (16% relative enzyme activity); Saccharomyces cerevisiae [Ganapathy 2008]
- G86L (relative activity: 16%); Saccharomyces cerevisiae [Ganapathy 2008]
- H107L (relative activity: 23%); Saccharomyces cerevisiae [Ganapathy 2008]
- H107L (the ratio of turnover-number to KM-value for zymosterol is 2.4fold lower than the wild-type ratio); Saccharomyces cerevisiae [Nes 2004]
- H199L (relative activity: 2%); Saccharomyces cerevisiae [Ganapathy 2008]
- H199L (the ratio of turnover-number to KM-value for zymosterol is 162fold lower than the wild-type ratio); Saccharomyces cerevisiae [Nes 2004]
- H199Q (45% relative enzyme activity); Saccharomyces cerevisiae [Ganapathy 2008]
- H199Q (relative activity: 45%); Saccharomyces cerevisiae [Ganapathy 2008]
- H199R (20% relative enzyme activity); Saccharomyces cerevisiae [Ganapathy 2008]
- H199R (relative activity: 20%); Saccharomyces cerevisiae [Ganapathy 2008]
- H224L (the ratio of turnover-number to KM-value for zymosterol is 1.4fold lower than the wild-type ratio); Saccharomyces cerevisiae [Nes 2004]
- H238L (relative activity: 85%); Saccharomyces cerevisiae [Ganapathy 2008]
- H238L (the ratio of turnover-number to KM-value for zymosterol is 1.6fold lower than the wild-type ratio); Saccharomyces cerevisiae [Nes 2004]
- H90L (inactive mutant); Saccharomyces cerevisiae [Nes 2004]
- H90L (no activity); Saccharomyces cerevisiae [Ganapathy 2008]
- H90Q (no activity); Saccharomyces cerevisiae [Ganapathy 2008]
- H90Q (no enzyme activity); Saccharomyces cerevisiae [Ganapathy 2008]
- H90R (no activity); Saccharomyces cerevisiae [Ganapathy 2008]
- H90R (no enzyme activity); Saccharomyces cerevisiae [Ganapathy 2008]
- I194L (67% relative enzyme activity); Saccharomyces cerevisiae [Ganapathy 2008]
- I194L (relative activity: 67%); Saccharomyces cerevisiae [Ganapathy 2008]
- K215L (100% relative enzyme activity); Saccharomyces cerevisiae [Ganapathy 2008]
- K215L (relative activity: 100%); Saccharomyces cerevisiae [Ganapathy 2008]
- K353L (56% relative enzyme activity); Saccharomyces cerevisiae [Ganapathy 2008]
- P133L (no activity); Saccharomyces cerevisiae [Ganapathy 2008]
- P133L (no activity with AdoMet as substrate, Kd (mM) (zymosterol): 0.015, Kd (mM) (AdoMet): no binding, photolabelled: value below 1%); Saccharomyces cerevisiae [Jayasimha 2008]
- P133L (no enzyme activity); Saccharomyces cerevisiae [Ganapathy 2008]
- P201L (58% relative enzyme activity); Saccharomyces cerevisiae [Ganapathy 2008]
- P201L (relative activity: 58%); Saccharomyces cerevisiae [Ganapathy 2008]
- P216L (65% relative enzyme activity); Saccharomyces cerevisiae [Ganapathy 2008]
- P216L (relative activity: 65%); Saccharomyces cerevisiae [Ganapathy 2008]
- S354L (100% relative enzyme activity); Saccharomyces cerevisiae [Ganapathy 2008]
- S354L (relative activity: 100%); Saccharomyces cerevisiae [Ganapathy 2008]
- S87E (100% relative enzyme activity); Saccharomyces cerevisiae [Ganapathy 2008]
- S87L (100% relative enzyme activity); Saccharomyces cerevisiae [Ganapathy 2008]
- S87L (relative activity: 100%); Saccharomyces cerevisiae [Ganapathy 2008]
- S87Q (100% relative enzyme activity); Saccharomyces cerevisiae [Ganapathy 2008]
- S88L (61% relative enzyme activity); Saccharomyces cerevisiae [Ganapathy 2008]
- S88L (relative activity: 61%); Saccharomyces cerevisiae [Ganapathy 2008]
- S88N (17% relative enzyme activity); Saccharomyces cerevisiae [Ganapathy 2008]
- S88N (relative activity: 17%); Saccharomyces cerevisiae [Ganapathy 2008]
- S97E (relative activity: 100%); Saccharomyces cerevisiae [Ganapathy 2008]
- S97Q (relative activity: 100%); Saccharomyces cerevisiae [Ganapathy 2008]
- T197L (93% relative enzyme activity); Saccharomyces cerevisiae [Ganapathy 2008]
- T197L (relative activity: 93%); Saccharomyces cerevisiae [Ganapathy 2008]
- T219L (32% relative enzyme activity, mutant can perform C2-transfer activity to give 24-ethyl(idene)-sterols); Saccharomyces cerevisiae [Ganapathy 2008]
- V126L (1% relative enzyme activity); Saccharomyces cerevisiae [Ganapathy 2008]
- V126L (relative activity: 1%); Saccharomyces cerevisiae [Ganapathy 2008]
- V130L (100% relative enzyme activity); Saccharomyces cerevisiae [Ganapathy 2008]
- V130L (relative activity: 100%); Saccharomyces cerevisiae [Ganapathy 2008]
- V222L (27% relative enzyme activity); Saccharomyces cerevisiae [Ganapathy 2008]
- V349L (47% relative enzyme activity); Saccharomyces cerevisiae [Ganapathy 2008]
- V349L (relative activity: 47%); Saccharomyces cerevisiae [Ganapathy 2008]
- W225F (100% relative enzyme activity); Saccharomyces cerevisiae [Ganapathy 2008]
- W225F (relative activity: 60%); Saccharomyces cerevisiae [Ganapathy 2008]
- W225L (100% relative enzyme activity); Saccharomyces cerevisiae [Ganapathy 2008]
- W225L (relative activity: 100%); Saccharomyces cerevisiae [Ganapathy 2008]
- W286F (100% relative enzyme activity); Saccharomyces cerevisiae [Ganapathy 2008]
- W286F (relative activity: 51%); Saccharomyces cerevisiae [Ganapathy 2008]
- W286L (2% relative enzyme activity); Saccharomyces cerevisiae [Ganapathy 2008]
- W286L (relative activity: 2%); Saccharomyces cerevisiae [Ganapathy 2008]
- W85F (100% relative enzyme activity); Saccharomyces cerevisiae [Ganapathy 2008]
- W85F (relative activity: 55%); Saccharomyces cerevisiae [Ganapathy 2008]
- W85L (40% relative enzyme activity); Saccharomyces cerevisiae [Ganapathy 2008]
- W85L (relative activity: 40%); Saccharomyces cerevisiae [Ganapathy 2008]
- Y110F (no significant change in products); Chlamydomonas reinhardtii [Haubrich 2015a]
- Y110L (remodeling the active site to alter the electronics results in delayed timing of the hydride migration from methyl attack of the DELTA24-bond, that thereby produces metabolic switching of product ratios in favor of DELTA25(27)-olefins or impairs the second C1-transfer activity); Chlamydomonas reinhardtii [Haubrich 2015a]
- Y153F (100% relative enzyme activity); Saccharomyces cerevisiae [Ganapathy 2008]
- Y153F (Km (mM) (substrate: AdoMet): 0.016, kcat (1/sec) (substrate: AdoMet): 0.003, Kd (mM) (zymosterol): 0.007, Kd (mM) (AdoMet): 0.013, photolabelled: 55%); Saccharomyces cerevisiae [Jayasimha 2008]
- Y153F (relative activity: 41%); Saccharomyces cerevisiae [Ganapathy 2008]
- Y153L (Km (mM) (substrate: AdoMet): 0.017, kcat (1/sec) (substrate: AdoMet): 0.01, Kd (mM) (zymosterol): 0.004, Kd (mM) (AdoMet): 0.004); Saccharomyces cerevisiae [Jayasimha 2008]
- Y153L (no enzyme activity); Saccharomyces cerevisiae [Ganapathy 2008]
- Y153L (relative activity: 100%); Saccharomyces cerevisiae [Ganapathy 2008]
- Y177F (mutant proteins catalyses zymosterol much less efficiently than the wild-type enzyme, with a Vmax/Km ratio 23-40% that of wild-type); Trypanosoma brucei [Liu 2011]
- Y192F (100% relative enzyme activity, mutant can perform C2-transfer activity to give 24-ethyl(idene)-sterols); Saccharomyces cerevisiae [Ganapathy 2008]
- Y192L (95% relative enzyme activity); Saccharomyces cerevisiae [Ganapathy 2008]
- Y207F (100% relative enzyme activity); Saccharomyces cerevisiae [Ganapathy 2008]
- Y207F (relative activity: 100%); Saccharomyces cerevisiae [Ganapathy 2008]
- Y207L (3% relative enzyme activity); Saccharomyces cerevisiae [Ganapathy 2008]
- Y207L (relative activity: 3%); Saccharomyces cerevisiae [Ganapathy 2008]
- Y208F (mutant proteins catalyses zymosterol much less efficiently than the wild-type enzyme, with a Vmax/Km ratio 23-40% that of wild-type); Trypanosoma brucei [Liu 2011]
- Y223F (100% relative enzyme activity, mutant can perform C2-transfer activity to give 24-ethyl(idene)-sterols); Saccharomyces cerevisiae [Ganapathy 2008]
- Y223F (relative activity: 100%); Saccharomyces cerevisiae [Ganapathy 2008]
- Y223L (100% relative enzyme activity); Saccharomyces cerevisiae [Ganapathy 2008]
- Y223L (relative activity: 100%); Saccharomyces cerevisiae [Ganapathy 2008]
- Y287L (20% relative enzyme activity); Saccharomyces cerevisiae [Ganapathy 2008]
- Y287L (relative activity: 20%); Saccharomyces cerevisiae [Ganapathy 2008]
- Y66F (mutant proteins catalyses zymosterol much less efficiently than the wild-type enzyme, with a Vmax/Km ratio 23-40% that of wild-type. Sterol composition of the Y66F catalysis is different. The sterol mixture possesses a significant decrease in ergosta-8,24(25)-dienol compensated by an increase in ergosta-8,25(27)-dienol and ergosta-8,24(28)-dienol); Trypanosoma brucei [Liu 2011]
- Y74F (100% relative enzyme activity); Saccharomyces cerevisiae [Ganapathy 2008]
- Y74F (relative activity: 100%); Saccharomyces cerevisiae [Ganapathy 2008]
- Y74L (100% relative enzyme activity); Saccharomyces cerevisiae [Ganapathy 2008]
- Y74L (relative activity: 100%); Saccharomyces cerevisiae [Ganapathy 2008]
- Y81A (Km (mM): 0.018 (zymosterol), 0.023 (26,27-dehydrozymosterol), kcat (1/sec): 0.00083 (zymosterol), 0.000116 (26,27-dehydrozymosterol), Ki (mM): 0.011 (26,27-dehydrozymosterol), 0.00019 (25-azalanosterol), 0.00013 (24(R,S),25-epiminolanosterol), 0.071 (ergosterol)); Saccharomyces cerevisiae [Nes 2008]
- Y81F (Km (mM): 0.017 (zymosterol), 0.026 (26,27-dehydrozymosterol), kcat (1/sec): 0.0108 (zymosterol), 0.0025 (26,27-dehydrozymosterol), Ki (mM): 0.010 (26,27-dehydrozymosterol), 0.00036 (25-azalanosterol), 0.00031 (24(R,S),25-epiminolanosterol), 0.082 (ergosterol)); Saccharomyces cerevisiae [Nes 2008]
- Y81F (produces plant-like substrate-product profiles); Saccharomyces cerevisiae [Nes 2005]
- Y81F (relative activity: 100%); Saccharomyces cerevisiae [Ganapathy 2008]
- Y81I (Km (mM): 0.021 (zymosterol), 0.027 (26,27-dehydrozymosterol), kcat (1/sec): 0.00433 (zymosterol), 0.00025 (26,27-dehydrozymosterol), Ki (mM): 0.009 (26,27-dehydrozymosterol), 0.00020 (25-azalanosterol), 0.00016 (24(R,S),25-epiminolanosterol), 0.077 (ergosterol)); Saccharomyces cerevisiae [Nes 2008]
- Y81L (90% relative enzyme activity); Saccharomyces cerevisiae [Ganapathy 2008]
- Y81L (Km (mM): 0.018 (zymosterol), 0.024 (26,27-dehydrozymosterol), kcat (1/sec): 0.00416 (zymosterol), 0.00033 (26,27-dehydrozymosterol), Ki (mM): 0.011 (26,27-dehydrozymosterol), 0.00021 (25-azalanosterol), 0.00018 (24(R,S),25-epiminolanosterol), 0.078 (ergosterol)); Saccharomyces cerevisiae [Nes 2008]
- Y81L (relative activity: 90%); Saccharomyces cerevisiae [Ganapathy 2008]
- Y81V (Km (mM): 0.026 (zymosterol), 0.024 (26,27-dehydrozymosterol), kcat (1/sec): 0.00116 (zymosterol), 0.00011 (26,27-dehydrozymosterol), Ki (mM): 0.007 (26,27-dehydrozymosterol), 0.000195 (25-azalanosterol), 0.000145 (24(R,S),25-epiminolanosterol), 0.074 (ergosterol)); Saccharomyces cerevisiae [Nes 2008]
- Y81W (Km (mM): 0.017 (zymosterol), 0.023 (26,27-dehydrozymosterol), kcat (1/sec): 0.0133 (zymosterol), 0.0033 (26,27-dehydrozymosterol), Ki (mM): 0.010 (26,27-dehydrozymosterol), 0.00039 (25-azalanosterol), 0.00036 (24(R,S),25-epiminolanosterol), 0.088 (ergosterol)); Saccharomyces cerevisiae [Nes 2008]
- Y83F (95% relative enzyme activity); Saccharomyces cerevisiae [Ganapathy 2008]
- Y83F (relative activity: 95%); Saccharomyces cerevisiae [Ganapathy 2008]
- Y83L (90% relative enzyme activity); Saccharomyces cerevisiae [Ganapathy 2008]
- Y83L (relative activity: 90%); Saccharomyces cerevisiae [Ganapathy 2008]
- Y83W (100% relative enzyme activity); Saccharomyces cerevisiae [Ganapathy 2008]
- Y83W (relative activity: 100%); Saccharomyces cerevisiae [Ganapathy 2008]

Subunits:
- cooperativity among the subunits; Saccharomyces cerevisiae [Nes 1998]
- x * 43000, SDS-PAGE; Pneumocystis carinii [Kaneshiro 2015b]
- tetramer; Saccharomyces cerevisiae [Nes 1998]
- tetramer (4 * 40000, SDS-PAGE); Trypanosoma brucei [Zhou 2006]
- tetramer (4 * 43000, SDS-PAGE); Candida albicans [Ganapathy 2011]

Molecular weight:
- 150000 Da (gel filtration); Candida albicans [Ator 1989]
- 160000 Da (gel filtration); Trypanosoma brucei [Zhou 2006]
- 172000 Da (gel filtration); Saccharomyces cerevisiae [Nes 1998]
- 178000 Da (gel filtration); Candida albicans [Ganapathy 2011]
- 39800 Da (predicted from sequence, SDS-PAGE); Leishmania infantum [Goto 2007]
- 40000 Da (4 * 40000, SDS-PAGE); Trypanosoma brucei [Zhou 2006]
- 42500 Da (calculated from cDNA); Paracoccidioides brasiliensis [Pereira 2010]
- 43000 Da (SDS-PAGE); Candida albicans [Ganapathy 2011]

pH optimum:
- 7-7.7; Uromyces phaseoli, Saccharomyces cerevisiae [Lin 1976, Bailey 1974]
- 7-8; Chlamydomonas reinhardtii [Haubrich 2015b]
- 7.5; Saccharomyces cerevisiae, Trypanosoma brucei [Moore 1969, Zhou 2006]
- 7.5 (assay at); Candida albicans, Candida tropicalis, Saccharomyces cerevisiae, Paracoccidioides brasiliensis [Ator 1989, Nes 1998, Ganapathy 2008, Jayasimha 2008, Ganapathy 2011, Pereira 2010]
- 7.5 (recombinant enzyme); Pneumocystis carinii [Kaneshiro 2002]
- 7.6 (assay at); Kluyveromyces lactis [Mukhtar 1994]
- 8 (assay at); Paracoccidioides brasiliensis [Howard 2012]

pH range:
- 5.5-8.5; Uromyces phaseoli [Lin 1976]
- 5.5-9 (recombinant enzyme); Pneumocystis carinii [Kaneshiro 2002]
- 6.5 (half maximum velocities at 6.5 and 9.0); Paracoccidioides brasiliensis [Pereira 2010]
- 6.8-7.5; Trypanosoma brucei [Zhou 2006]
- 6.8-7.7 (less than half-maximal activity above and below); Saccharomyces cerevisiae [Moore 1969]
- 7.5-8 (optimum pH); Paracoccidioides brasiliensis [Pereira 2010]
- 9 (half maximum velocities at 6.5 and 9.0); Paracoccidioides brasiliensis [Pereira 2010]

Temperature optimum:
- 23 °C; Uromyces phaseoli [Lin 1976]
- 30 °C; Paracoccidioides brasiliensis [Pereira 2010]
- 30 °C (assay at); Candida albicans, Candida tropicalis [Ator 1989, Ganapathy 2011]
- 30-35 °C; Chlamydomonas reinhardtii [Haubrich 2015b]
- 32 °C (assay at); Saccharomyces cerevisiae [Nes 1998]
- 35 °C (assay at); Kluyveromyces lactis, Saccharomyces cerevisiae, Paracoccidioides brasiliensis, Trypanosoma brucei [Mukhtar 1994, Ganapathy 2008, Howard 2012, Liu 2011]
- 35-40 °C; Trypanosoma brucei [Zhou 2006]
- 37 °C (recombinant enzyme); Pneumocystis carinii [Kaneshiro 2002]

Temperature range:
- 15-30 °C (less than half-maximal activity above and below); Uromyces phaseoli [Lin 1976]
- 22-45 °C (recombinant enzyme); Pneumocystis carinii [Kaneshiro 2002]

Stability:
- no stabilization by MgCl2, CaCl2, DTT, reduced glutathione, phosphatidylcholine; Candida albicans [Ator 1989]

Storage:
- -70°C, 1 month, less than 10% loss of activity; Candida albicans [Ator 1989]
- 4°C, 0.1 M Tris-HCl buffer, 1 mM Mg2+, 90% loss of activity overnight; Saccharomyces cerevisiae [Moore 1969]

Cloning:
- expressed as a His-tagged fusion protein in Escherichia coli; Leishmania infantum [Goto 2007]
- expressed as a recombinant fusion protein in Escherichia coli BL21; Paracoccidioides brasiliensis [Pereira 2010]
- expressed in Escherichia coli; Saccharomyces cerevisiae, Trypanosoma brucei [Ganapathy 2008, Liu 2011]
- expressed in Escherichia coli, recombinant protein, site-directed mutagenesis; Saccharomyces cerevisiae [Ganapathy 2008]
- expression in Escherichia coli; Chlamydomonas reinhardtii [Haubrich 2015b]
- expression in Escherichia coli, His-tagged protein; Pneumocystis carinii [Kaneshiro 2002]
- expression in Escherichia coli, wild-type and mutant enzymes; Saccharomyces cerevisiae [Nes 2004]
- expression of exchange mutants in Escherichia coli; Saccharomyces cerevisiae [Nes 2002]
- into pET28a(+) and expressed with a His tag at the amino terminus in Escherichia coli BL21(DE3); Trypanosoma brucei brucei [Gros 2006]
- overexpressed in Escherichia coli HMS-174 cells; Trypanosoma brucei [Zhou 2006]
- overexpression in Escherichia coli; Saccharomyces cerevisiae [Nes 2000, Nes 1998, Nes 2002]
- pET-28a vector, expressed in Escherichia coli Rosetta, recombinant protein; Leishmania infantum [Goto 2007]

Purification:
- gel filtration; Saccharomyces cerevisiae [Ganapathy 2008]
- partial; Uromyces phaseoli, Saccharomyces cerevisiae [Lin 1976, Nes 2000]
- recombinant mutant from E. coli; Saccharomyces cerevisiae [Nes 2002]
- recombinant protein, SDS-PAGE; Leishmania infantum [Goto 2007]
- recombinant wild-type from E. coli; Saccharomyces cerevisiae [Nes 1998, Nes 2002]
- recombinant wild-type SMT is expressed and partially purified by anionic-exchange chromatography to generate ca. 85% pure Erg6p as determined by SDS-PAGE quantification of the target protein; Saccharomyces cerevisiae [Nes 2008]
- to homogeneity; Trypanosoma brucei [Zhou 2006]
- using anion exchange chromatography, gel filtration and fast performance liquid chromatography using a Mono Q column; Candida albicans [Ganapathy 2011]
- using Ni-NTA chromatography; Paracoccidioides brasiliensis [Pereira 2010]
- using Ni-NTA-chromatography; Leishmania infantum [Goto 2007]
- wild-type and mutant enzymes; Saccharomyces cerevisiae [Nes 2004]

Application:
- agriculture (construction of transgenic plants with modified sterol profile via recombinant sterol 24-C-methyltransferase shall protect crops against damage by insect infestation); Saccharomyces cerevisiae, Candida albicans [Nes 2000]
- degradation (active site of the yeast SMT has the necessary amino acids to generate products common to SMT catalysis of plants and protozoa, minor perturbations in the active site topography brought about by mutagenesis are sufficient to recognize new substrates); Saccharomyces cerevisiae [Nes 2005]
- drug development (inhibition studies as a powerful approach to rational design of new anti-sleeping sickness chemotherapeutic drugs); Trypanosoma brucei [Zhou 2006]
- drug development (newly synthesized azasterol derivates act at sites other than 24-SMT in Trypanosoma brucei); Trypanosoma brucei rhodesiense, Trypanosoma brucei brucei [Gros 2006]
- medicine (SMT is a vaccine antigen for multiple forms of leishmaniasis); Leishmania infantum [Goto 2009]
- medicine (target for drug development against pneumonitis caused by this pathogen based on its unique substrate preference for lanosterol and 24-methylenelanosterol); Pneumocystis carinii [Kaneshiro 2002]
- medicine (the results indicate that SMT/MPL-SE can be an effective vaccine candidate for use against visceral leishmaniasis); Leishmania infantum [Goto 2007]
- medicine (vaccine development, visceral leishmaniasis); Leishmania infantum [Goto 2007]

Names used:
- (S)-adenosyl-L-methionine:DELTA24(25)-sterol methyl transferase; Saccharomyces cerevisiae [Venkatramesh 1996]
- 24-C-sterol methyltransferase; Saccharomyces cerevisiae [Jayasimha 2008]
- 24-SMT; Trypanosoma brucei rhodesiense, Trypanosoma brucei brucei, Cryptococcus neoformans, Yarrowia lipolytica, Candida albicans, Paracoccidioides brasiliensis [Gros 2006, Nes 2009, Renard 2009, Ganapathy 2011, Howard 2012, Pereira 2010]
- C-24 sterol methyltransferase; Saccharomyces cerevisiae [Mo 2004]
- C24-methyltransferase; Saccharomyces cerevisiae [Nes 2008]
- DELTA(24,25)-SMT; Paracoccidioides brasiliensis [Visbal 2003]
- DELTA24-sterol methyltransferase; Paracoccidioides brasiliensis, Trypanosoma brucei rhodesiense, Trypanosoma brucei brucei, Yarrowia lipolytica [Visbal 2003, Gros 2006, Renard 2009]
- Erg6; Pneumocystis carinii [Kaneshiro 2015a, Kaneshiro 2015b]
- Erg6p; Saccharomyces cerevisiae [Mo 2004, Nes 2008, Ganapathy 2008]
- LMJF_36_2380; Leishmania major [Mukherjee 2019]
- LMJF_36_2390; Leishmania major [Mukherjee 2019]
- PbSMT; Paracoccidioides brasiliensis [Howard 2012]
- SAM:SMT; Pneumocystis carinii [Kaneshiro 2015b]
- SMT; Trypanosoma brucei, Saccharomyces cerevisiae, Leishmania major, Leishmania infantum [Zhou 2006, Nes 2008, Jayasimha 2008, Jimenez-Jimenez 2008, Goto 2007, Goto 2009]
- SMT protein; Saccharomyces cerevisiae, Leishmania infantum [Ganapathy 2008, Goto 2007]
- SMT1; Saccharomyces cerevisiae, Trypanosoma brucei, Candida albicans, Fusarium sp., Chlamydomonas reinhardtii [Nes 2005, Ganapathy 2008, Haubrich 2015b]
- SMT80; Leishmania major [Mukherjee 2019]
- SMT90; Leishmania major [Mukherjee 2019]
- sterol 24-C-methyltransferase; Leishmania infantum [Goto 2007, Goto 2009]
- sterol C24-methyltransferase; Saccharomyces cerevisiae, Candida albicans, Paracoccidioides brasiliensis, Trypanosoma brucei [Ganapathy 2008, Ganapathy 2011, Howard 2012, Liu 2011, Pereira 2010]
- sterol methyltransferase; Saccharomyces cerevisiae, Trypanosoma brucei, Candida albicans, Fusarium sp. [Nes 2005, Zhou 2006]
- STM; Saccharomyces cerevisiae, Trypanosoma brucei, Candida albicans, Fusarium sp. [Nes 2005]
- TbSMT; Trypanosoma brucei [Liu 2011]
- zymosterol 24-methyltransferase; Saccharomyces cerevisiae, Trypanosoma brucei, Candida albicans, Fusarium sp. [Nes 2005]

References:
[Moore 1969] Moore, J.T.; Gaylor, J.L. Isolation and purification of an S-adenosylmethionine: delta 24-sterol methyltransferase from yeast (1969), J. Biol. Chem., 244, 6334-6340.
[Ator 1989] Ator, M.A.; Schmidt, S.J.; Adams, J.L.; Dolle, R.E. Mechanism and inhibition of delta 24-sterol methyltransferase from Candida albicans and Candida tropicalis (1989), Biochemistry, 28, 9633-9640.
[Lin 1976] Lin, H.K.; Knoche, H.W. A sterol methyltransferase from bean rust uredospores Uromyces phaseoli (1976), Phytochemistry, 15, 683-687.
[Bailey 1974] Bailey, R.B.; Thompson, E.D.; Parks, L.W. Kinetic properties od S-adenosyl-L-methionine:24DELTA-sterol methyltransferase enzyme(s) in mitochondrial structures of Saccharomyces cerevisiae (1974), Biochim. Biophys. Acta, 334, 127-136.
[Mukhtar 1994] Mukhtar, H.; Hakkou, A.; Bonaly, R. Studies on the activity of Kluyveromyces lactis S-adenosylmethionine:DELTA 24-sterol methyltransferase in presence of polyenic antifungal agents (1994), Mycopathologia, 126, 75-83.
[Nes 2000] Nes, W.D. Sterol methyl transferase: enzymology and inhibition (2000), Biochim. Biophys. Acta, 1529, 63-88.
[Venkatramesh 1996] Venkatramesh, M.; Guo, D.A.; Jia, Z.; Nes, W.D. Mechanism and structural requirements for transformation of substrates by the (S)-adenosyl-L-methionine:DELTA24(25)-sterol methyl transferase from Saccharomyces cerevisiae (1996), Biochim. Biophys. Acta, 1299, 313-324.
[Nes 1998] Nes, W.D.; McCourt, B.S.; Zhou, W.X.; Ma, J.; Marshall, J.A.; Peek, L.A.; Brennan, M. Overexpression, purification, and stereochemical studies of the recombinant (S)-adenosyl-L-methionine: DELTA24(25)-to DELTA24(28)-sterol methyl transferase enzyme from Saccharomyces cerevisiae (1998), Arch. Biochem. Biophys., 353, 297-311.
[Kaneshiro 2002] Kaneshiro, E.S.; Rosenfeld, J.A.; Basselin-Eiweida, M.; Stringer, J.R.; Keely, S.P.; Smulian, A.G.; Giner, J.L. The Pneumocystis carinii drug target s-adenosyl-L-methionine:Sterol C-24 methyl transferase has a unique substrate preference (2002), Mol. Microbiol., 44, 989-999.
[Nes 2002] Nes, W.D.; Marshall, J.A.; Jia, Z.; Jaradat, T.T.; Song, Z.; Jayasimha, P. Active site mapping and substrate channeling in the sterol methyltransferase pathway (2002), J. Biol. Chem., 277, 42549-42556.
[Visbal 2003] Visbal, G.; Alvarez, A.; Moreno, B.; San-Blas, G. S-adenosyl-L-methionine inhibitors DELTA24-sterol methyltransferase and DELTA24(28)-sterol methylreductase as possible agents against Paracoccidioides brasiliensis (2003), Antimicrob. Agents Chemother., 47, 2966-2970.
[Nes 2004] Nes, W.D.; Jayasimha, P.; Zhou, W.; Kanagasabai, R.; Jin, C.; Jaradat, T.T.; Shaw, R.W.; Bujnicki, J.M. Sterol methyltransferase: functional analysis of highly conserved residues by site-directed mutagenesis (2004), Biochemistry, 43, 569-576.
[Mo 2004] Mo, C.; Valachovic, M.; Bard, M. The ERG28-encoded protein, Erg28p, interacts with both the sterol C-4 demethylation enzyme complex as well as the late biosynthetic protein, the C-24 sterol methyltransferase (Erg6p) (2004), Biochim. Biophys. Acta, 1686, 30-36.
[Gros 2006] Gros, L.; Castillo-Acosta, V.M.; Jimenez, C.J.; Sealey-Cardona, M.; Vargas, S.; Estevez, A.M.; Yardley, V.; Rattray, L.; Croft, S.L.; Ruiz-Perez, L.M.; Urbina, J.A.; Gilbert, I.H.; Gonzalez-Pacanowska, D. New azasterols against Trypanosoma brucei: role of 24-sterol methyltransferase in inhibitor action (2006), Antimicrob. Agents Chemother., 50, 2595-2601.
[Nes 2005] Nes, W.D. Enzyme redesign and interactions of substrate analogues with sterol methyltransferase to understand phytosterol diversity, reaction mechanism and the nature of the active site (2005), Biochem. Soc. Trans., 33, 1189-1196.
[Zhou 2006] Zhou, W.; Lepesheva, G.I.; Waterman, M.R.; Nes, W.D. Mechanistic analysis of a multiple product sterol methyltransferase implicated in ergosterol biosynthesis in Trypanosoma brucei (2006), J. Biol. Chem., 281, 6290-6296.
[Nes 2008] Nes, W.D.; Jayasimha, P.; Song, Z. Yeast sterol C24-methyltransferase: role of highly conserved tyrosine-81 in catalytic competence studied by site-directed mutagenesis and thermodynamic analysis (2008), Arch. Biochem. Biophys., 477, 313-323.
[Ganapathy 2008] Ganapathy, K.; Jones, C.W.; Stephens, C.M.; Vatsyayan, R.; Marshall, J.A.; Nes, W.D. Molecular probing of the Saccharomyces cerevisiae sterol 24-C methyltransferase reveals multiple amino acid residues involved with C2-transfer activity (2008), Biochim. Biophys. Acta, 1781, 344-351.
[Jayasimha 2008] Jayasimha, P.; Nes, W.D. Photoaffinity labeling and mutational analysis of 24-C-sterol methyltransferase defines the AdoMet binding site (2008), Lipids, 43, 681-693.
[Jimenez-Jimenez 2008] Jimenez-Jimenez, C.; Carrero-Lerida, J.; Sealey-Cardona, M.; Ruiz Perez, L.M.; Urbina, J.A.; Gonzalez Pacanowska, D. Delta24(25)-sterol methenyltransferase: intracellular localization and azasterol sensitivity in Leishmania major promastigotes overexpressing the enzyme (2008), Mol. Biochem. Parasitol., 160, 52-59.
[Goto 2007] Goto, Y.; Bogatzki, L.Y.; Bertholet, S.; Coler, R.N.; Reed, S.G. Protective immunization against visceral leishmaniasis using Leishmania sterol 24-C-methyltransferase formulated in adjuvant (2007), Vaccine, 25, 7450-7458.
[Nes 2009] Nes, W.D.; Zhou, W.; Ganapathy, K.; Liu, J.; Vatsyayan, R.; Chamala, S.; Hernandez, K.; Miranda, M. Sterol 24-C-methyltransferase: an enzymatic target for the disruption of ergosterol biosynthesis and homeostasis in Cryptococcus neoformans (2009), Arch. Biochem. Biophys., 481, 210-218.
[Renard 2009] Renard, D.; Perruchon, J.; Giera, M.; Mueller, J.; Bracher, F. Side chain azasteroids and thiasteroids as sterol methyltransferase inhibitors in ergosterol biosynthesis (2009), Bioorg. Med. Chem., 17, 8123-8137.
[Goto 2009] Goto, Y.; Bhatia, A.; Raman, V.S.; Vidal, S.E.; Bertholet, S.; Coler, R.N.; Howard, R.F.; Reed, S.G. Leishmania infantum sterol 24-c-methyltransferase formulated with MPL-SE induces cross-protection against L. major infection (2009), Vaccine, 27, 2884-2890.
[Ganapathy 2011] Ganapathy, K.; Kanagasabai, R.; Nguyen, T.T.; Nes, W.D. Purification, characterization and inhibition of sterol C24-methyltransferase from Candida albicans (2011), Arch. Biochem. Biophys., 505, 194-201.
[Howard 2012] Howard, A.L.; Liu, J.; Elmegeed, G.A.; Collins, E.K.; Ganatra, K.S.; Nwogwugwu, C.A.; Nes, W.D. Sterol C24-methyltransferase: Physio- and stereo-chemical features of the sterol C3 group required for catalytic competence (2012), Arch. Biochem. Biophys., 521, 43-50.
[Liu 2011] Liu, J.; Ganapathy, K.; Wywial, E.; Bujnicki, J.M.; Nwogwugwu, C.A.; Nes, W.D. Effect of substrate features and mutagenesis of active site tyrosine residues on the reaction course catalysed by Trypanosoma brucei sterol C-24-methyltransferase (2011), Biochem. J., 439, 413-422.
[Pereira 2010] Pereira, M.; Song, Z.; Santos-Silva, L.K.; Richards, M.H.; Nguyen, T.T.; Liu, J.; de Almeida Soares, C.M.; da Silva Cruz, A.H.; Ganapathy, K.; Nes, W.D. Cloning, mechanistic and functional analysis of a fungal sterol C24-methyltransferase implicated in brassicasterol biosynthesis (2010), Biochim. Biophys. Acta, 1801, 1163-1174.
[Kaneshiro 2015a] Kaneshiro, E.S.; Johnston, L.Q.; Nkinin, S.W.; Romero, B.I.; Giner, J.L. Sterols of Saccharomyces cerevisiae erg6 knockout mutant expressing the Pneumocystis carinii S-adenosylmethionine:sterol C-24 methyltransferase (2015), J. Eukaryot. Microbiol., 62, 298-306.
[Haubrich 2015a] Haubrich, B.A.; Collins, E.K.; Howard, A.L.; Wang, Q.; Snell, W.J.; Miller, M.B.; Thomas, C.D.; Pleasant, S.K.; Nes, W.D. Characterization, mutagenesis and mechanistic analysis of an ancient algal sterol C24-methyltransferase: Implications for understanding sterol evolution in the green lineage (2015), Phytochemistry, 113, 64-72.
[Kaneshiro 2015b] Kaneshiro, E.; Johnston, L.; Nkinin, S.; Romero, B.; Giner, J. Sterols of Saccharomyces cerevisiae erg6 knockout mutant expressing the Pneumocystis carinii S-adenosylmethionine sterol C-24 methyltransferase (SAM SMT) (2015), J. Eukaryot. Microbiol., 62, 298-306 .
[Mukherjee 2019] Mukherjee, S.; Xu, W.; Hsu, F.; Patel, J.; Huang, J.; Zhang, K. Sterol methyltransferase is required for optimal mitochondrial function and virulence in Leishmania major (2019), Mol. Microbiol., 111, 65-81 .
[Haubrich 2015b] Haubrich, B.; Collins, E.; Howard, A.; Wang, Q.; Snell, W.; Miller, M.; Thomas, C.; Pleasant, S.; Nes, W. Characterization, mutagenesis and mechanistic analysis of an ancient algal sterol C24-methyltransferase Implications for understanding sterol evolution in the green lineage (2015), Phytochemistry, 113, 64-72 .